a primary nitroalkane (cpd37468) in ModelSEED biochemistry

formula CH2NO2R, charge 0; SMILES *C=[N+]([O-])O

Synonyms: a C-nitro compound

MetaCyc C-nitro-compounds; ChEBI 133972

Formed in:
- H2O + 2 NADP + Nitroaromatic-Red-Compounds <=> 2 NADPH + 3 H+ + a primary nitroalkane (rxn59020)
- H2O + 2 NAD-P-OR-NOP + Nitroaromatic-Red-Compounds <=> 3 H+ + 2 NADH-P-OR-NOP + a primary nitroalkane (rxn59582)
Consumed in:
- H2O + O2 + a primary nitroalkane <=> H2O2 + Nitrite + an_aldehyde (rxn49380)